EC 1.21.3.8: cannabidiolic acid synthase (BRENDA)
Reaction: cannabigerolate + O2 = cannabidiolate + H2O2
Class: Oxidoreductases > Catalysing the reaction X-H + Y-H = X-Y > With oxygen as acceptor
Synonyms: cannabidiolic-acid synthase, CBDA synthase, CBDA-synthase, CBDAS
MetaCyc pathways: cannabinoid biosynthesis

Protein:
- CBDA and Mexican strains; Cannabis sativa [Taura 1996]
- cultivars Skunk #1 and Carmen; Cannabis sativa [Weiblen 2015]
- A0A0E3XIC7; Cannabis sativa [Onofri 2015]
- CBDAS (A6P6V9) (CBDA strain); Cannabis sativa [Taura 2007]

Natural substrates and products:
- cannabigerolate + O2 -> cannabidiolate + H2O2; Cannabis sativa [Weiblen 2015, Onofri 2015]

Substrates and products:
- the enzyme does not require molecular oxygen for the production of cannabidiolate in the presence or absence of NADPH; Cannabis sativa [Taura 1996]
- cannabigerolate + O2 -> cannabidiolate + H2O2 (best substrate); Cannabis sativa [Taura 1996]
- cannabigerolate + O2 => cannabidiolate + H2O2; Cannabis sativa [Taura 2007]
- cannabinerolate + O2 -> cannabidiolate + H2O2; Cannabis sativa [Taura 1996]

Cofactors:
- the enzyme does not require any coenzyme like NAD+, NADP+, FAD, and FMN; Cannabis sativa [Taura 1996]
- FAD (the enzyme has a covalently bound flavin); Cannabis sativa [Taura 2007]

Metals and ions:
- the enzyme does not require metal ions; Cannabis sativa [Taura 1996]

Inhibitors (-):
- EDTA has little influence on the enzyme activity at concentrations up to 5 mM; Cannabis sativa [Taura 1996]
- Hg2+ (complete inhibition at 2 mM); Cannabis sativa [Taura 1996]

KM:
- 0.137 mM for cannabigerolate (in 100 mM sodium citrate buffer (pH 5.0), at 30°C); Cannabis sativa [Taura 1996]
- 0.206 mM for cannabinerolate (in 100 mM sodium citrate buffer (pH 5.0), at 30°C); Cannabis sativa [Taura 1996]

kcat:
- 0.03 s-1 for cannabinerolate (in 100 mM sodium citrate buffer (pH 5.0), at 30°C); Cannabis sativa [Taura 1996]
- 0.19 s-1 for cannabigerolate (in 100 mM sodium citrate buffer (pH 5.0), at 30°C); Cannabis sativa [Taura 1996]

Specific activity:
- 0.175 µmol/min/mg (enzyme from supernatant, in 100 mM sodium citrate buffer (pH 5.0), at 30°C); Cannabis sativa [Taura 1996]
- 9 µmol/min/mg (after 519fold purification, in 100 mM sodium citrate buffer (pH 5.0), at 30°C); Cannabis sativa [Taura 1996]

Source tissue:
- leaf; Cannabis sativa [Taura 2007, Taura 1996]

Post-translational modification:
- glycoprotein; Cannabis sativa [Taura 2007]

Variants:
- H114A (inactive); Cannabis sativa [Taura 2007]

Subunits:
- x * 58863, deduced from amino acid sequence; Cannabis sativa [Taura 2007]
- x * 62000, SDS-PAGE; Cannabis sativa [Taura 2007]
- monomer (1 * 74000, SDS-PAGE); Cannabis sativa [Taura 1996]

Molecular weight:
- 58863 Da (x * 58863, deduced from amino acid sequence); Cannabis sativa [Taura 2007]
- 62000 Da (x * 62000, SDS-PAGE); Cannabis sativa [Taura 2007]
- 74000 Da (1 * 74000, SDS-PAGE); Cannabis sativa [Taura 1996]
- 75000 Da (gel filtration); Cannabis sativa [Taura 1996]

pH optimum:
- 5; Cannabis sativa [Taura 1996]

pH range:
- 4-6 (half-maximal activities at pH values around 4.0 and 6.0); Cannabis sativa [Taura 1996]

pI:
- 6.1 (isoelectric focusing); Cannabis sativa [Taura 1996]

Storage:
- -20°C, 40% (v/v) glycerol, ineffective storage conditions for enzyme stabilization; Cannabis sativa [Taura 1996]
- 4°C, purified enzyme in 10 mM sodium phosphate buffer (pH 7.0), 3 mM beta-mercaptoethanol, 2 weeks, 10-20% loss of activity; Cannabis sativa [Taura 1996]

Cloning:
- expressed in Sf9 insect cells; Cannabis sativa [Taura 2007]

Purification:
- ammonium sulfate precipitation, DEAE-cellulose column chromatography, phenyl-Sepharose CL-4B column chromatography, and hydroxylapatite column chromatography; Cannabis sativa [Taura 1996]
- hydroxylapatite column chromatography; Cannabis sativa [Taura 2007]

Names used:
- cannabidiolic-acid synthase; Cannabis sativa [Taura 2007]
- CBDA synthase; Cannabis sativa [Taura 2007, Taura 1996, Weiblen 2015]
- CBDA-synthase; Cannabis sativa [Onofri 2015]
- CBDAS; Cannabis sativa [Onofri 2015]

References:
[Taura 2007] Taura, F.; Sirikantaramas, S.; Shoyama, Y.; Yoshikai, K.; Shoyama, Y.; Morimoto, S. Cannabidiolic-acid synthase, the chemotype-determining enzyme in the fiber-type Cannabis sativa (2007), FEBS Lett., 581, 2929-2934.
[Taura 1996] Taura, F.; Morimoto, S.; Shoyama, Y. Purification and characterization of cannabidiolic-acid synthase from Cannabis sativa L.. Biochemical analysis of a novel enzyme that catalyzes the oxidocyclization of cannabigerolic acid to cannabidiolic acid (1996), J. Biol. Chem., 271, 17411-17416.
[Weiblen 2015] Weiblen, G.D.; Wenger, J.P.; Craft, K.J.; ElSohly, M.A.; Mehmedic, Z.; Treiber, E.L.; Marks, M.D. Gene duplication and divergence affecting drug content in Cannabis sativa (2015), New Phytol., 208, 1241-1250 .
[Onofri 2015] Onofri, C.; de Meijer, E.P.M.; Mandolino, G. Sequence heterogeneity of cannabidiolic- and tetrahydrocannabinolic acid-synthase in Cannabis sativa L. and its relationship with chemical phenotype (2015), Phytochemistry, 116, 57-68 .